A compound

[Properties]
Formula: C34H34N2O14
Exact mass: 694.201
Mol weight: 694.6388

[Classification]
Lipids > PK  Polyketides > PK13 Aromatic polyketides > PK1312 Other aromatic polyketides

This compound is Dexylosylpradimicin C.
KEGG compound C06785

[Cross-references]
PubChem: 9005
ChEBI: 4473
NIKKAJI: J436.946G
